MNXR99387: Fatty-acid biosynthesis (n-C12:0ACP)

Reaction: malonyl-CoA (MNXM1106093) + 2 NADPH (MNXM738702) + Decanoyl-ACP (n-C10:0ACP) (MNXM90236) = CO2 (MNXM13) + 2 NADP(+) (MNXM5) + Dodecanoyl-[acyl-carrier protein] (MNXM726234) + CoA (MNXM727276) + H2O (WATER)
Not balanced or not checked.
Compounds:
- malonyl-CoA (MNXM1106093; chebi:57384), C24H33N7O19P3S, charge -5, SMILES CC(C)(COP(=O)([O-])OP(=O)([O-])OC[C@H]1O[C@@H](N2C=NC3=C2N=CN=C3N)[C@H](O)[C@@H]1OP(=O)([O-])[O-])[C@@H](O)C(=O)NCCC(=O)NCCSC(=O)CC(=O)[O-]
- NADPH (MNXM738702; chebi:57783), C21H26N7O17P3, charge -4, SMILES NC(=O)C1=CN([C@@H]2O[C@H](COP(=O)([O-])OP(=O)([O-])OC[C@H]3O[C@@H](N4C=NC5=C4N=CN=C5N)[C@H](OP(=O)([O-])[O-])[C@@H]3O)[C@@H](O)[C@H]2O)C=CC1
- Decanoyl-ACP (n-C10:0ACP) (MNXM90236; biggM:dcaACP)
- CO2 (MNXM13; chebi:16526), CO2, charge 0, SMILES O=C=O
- NADP(+) (MNXM5; chebi:58349), C21H25N7O17P3, charge -3, SMILES NC(=O)C1=CC=C[N+]([C@@H]2O[C@H](COP(=O)([O-])OP(=O)([O-])OC[C@H]3O[C@@H](N4C=NC5=C4N=CN=C5N)[C@H](OP(=O)([O-])[O-])[C@@H]3O)[C@@H](O)[C@H]2O)=C1
- Dodecanoyl-[acyl-carrier protein] (MNXM726234; keggC:C05223), C12H23OS*, charge 0, SMILES [*]SC(=O)CCCCCCCCCCC
- CoA (MNXM727276; chebi:57287), C21H32N7O16P3S, charge -4, SMILES CC(C)(COP(=O)([O-])OP(=O)([O-])OC[C@H]1O[C@@H](N2C=NC3=C2N=CN=C3N)[C@H](O)[C@@H]1OP(=O)([O-])[O-])[C@@H](O)C(=O)NCCC(=O)NCCS
- H2O (WATER; mnx:WATER), H2O, charge 0, SMILES [H]O[H]

The same reaction in each source database:
- BiGG FAS120ACP (Fatty-acid biosynthesis (n-C12:0ACP)): CO2 CO2 + Coenzyme A + Dodecanoyl-ACP (n-C12:0ACP) + H2O H2O + 2 Nicotinamide adenine dinucleotide phosphate = Decanoyl-ACP (n-C10:0ACP) + 3 H+ + Malonyl CoA C24H33N7O19P3S + 2 Nicotinamide adenine dinucleotide phosphate - reduced
